Complex: CRL3 E3 ubiquitin ligase complex, KBTBD2 variant
Organism: Homo sapiens
Complex Portal accession: CPX-8918
Also called: CRL3-KBTBD2 complex; BCR3 -KBTBD2 complex; BTB-CUL3-RBX1 complex
Assembly: Heterohexamer

E3 ubiquitin ligase which catalyzes the transfer of ubiquitin from an E2 enzyme to a substrate bound to a substrate receptor by promoting the formation of an isopeptide bond between the Ub carboxy-terminus and specific lysine side chains on the substrate.CRL3-KBTBD2 target proteins include PIK3R1 (P27986), thus regulating insulin signalling.

Properties: The cullin protein (CUL3) acts as an assembly factor that provides a scaffold for assembly of a RING box-domain protein (RBX1) and a BTB (Bric-a-brac, Tramtrack, and Broad) domain-containing proteins as substrate receptor. The BTB adaptor domain dimerizes and recruits two CUL3 subunits into the CRL3 complex via an 8 amino acid N-terminal extension sequence of CUL3 which enables binding to the 3-box, a two-helix extension of the BTB domain, in a hydrophobic groove centrally located between the BTB and BACK domains of the adaptor. The BTB-containing proteins typically host a second protein-protein interaction domain, so that a single subunit functions as both adaptor and substrate-recognition module.

Gene Ontology: Cul3-RING ubiquitin ligase complex (GO:0031463); ubiquitin binding (GO:0043130); proteasome-mediated ubiquitin-dependent protein catabolic process (GO:0043161); ubiquitin protein ligase activity (GO:0061630)

Components:
- RBX1 (E3 ubiquitin-protein ligase RBX1, UniProt P62877), 2 copies
- CUL3 (Cullin-3, UniProt Q13618), 2 copies
- KBTBD2 (Kelch repeat and BTB domain-containing protein 2, UniProt Q8IY47), 2 copies

EC: 2.3.2.32
PDB structures: 8H33, 8H34, 8H35, 8H36
EMDB maps: EMD-34449, EMD-34450, EMD-34451, EMD-34452, EMD-34199
Evidence: physical interaction evidence used in manual assertion (ECO:0000353); wwpdb:8GQ6
References: PMID 37628845